Aconitate hydratase 1 (acnA, PA1562); also called Aconitase 1, Citrate hydro-lyase 1

Organism: Pseudomonas aeruginosa PAO1
General function: Involved in metabolic process
Specific function: May have an iron-responsive regulatory function

Pathways:
Citrate cycle (TCA cycle) (pae00020); Glyoxylate and dicarboxylate metabolism (pae00630); Metabolic pathways (pae01100); Microbial metabolism in diverse environments (pae01120); Reductive carboxylate cycle (CO2 fixation) (pae00720)

Metabolites:
cis-Aconitic acid; Citric acid; D-threo-Isocitric acid; Isocitric acid; Water

Gene Ontology:
Function: 4 iron, 4 sulfur cluster binding; binding; iron-sulfur cluster binding; metal cluster binding
Process: metabolic process